SEPTIN4 (septin 4)
Signalling relations curated in SPIKE. Organism: Homo sapiens.

Interacts with: GORASP2 (IP) [PMID 16713569]; TNIK (Y2H) [PMID 17145710]